arsenite
Oncorhynchus mykiss, Comparative Toxicogenomics Database, MeSH C015001

Arsenite results in increased expression of mRNA:
- ABCC2 (PMID 31301398)

Effects on cell and tissue processes:
- [arsenite affects transport] which affects basolateral part of cell, in Jejunum (PMID 31301398)
- [[arsenite affects transport] which affects basolateral part of cell] which results in decreased transport of S-(2,4-dinitrophenyl)glutathione, in Jejunum (PMID 31301398)
- arsenite results in increased glutathione transferase activity, in Jejunum (PMID 31301398)
- arsenite inhibits the reaction [cyanoginosin LR results in decreased phosphoprotein phosphatase activity], in Jejunum (PMID 31301398)
- arsenite affects transport, in Jejunum (PMID 31301398)
- [arsenite affects transport] which results in decreased transport of S-(2,4-dinitrophenyl)glutathione, in Jejunum (PMID 31301398)
- [arsenite affects transport] which results in increased transport of S-(2,4-dinitrophenyl)glutathione, in Jejunum (PMID 31301398)
